Kinetic measurements of one enzymatic reaction
Escherichia coli: lipid-A-disaccharide synthase (EC 2.4.1.182), lpxB (P10441). Source: Purification and characterization of the lipid A disaccharide synthase (LpxB) from Escherichia coli, a peripheral membrane protein (PMID 19883124).
  - forward direction; rate law Michaelis-Menten; recombinant; pH 8, 30 °C; concentration(UDP-2,3-bis(3-hydroxytetradecanoyl)glucosamine) 5e-05 to 0.001 M, concentration(2,3-Bis(3-hydroxytetradecanoyl)-beta-D-glucosaminyl 1-phosphate) 0.0012 M, concentration(unknown compound) 5e-09 M, Vmax 0.00245 ± 0.0001167 mol s^-1 g^-1, Km(UDP-2,3-bis(3-hydroxytetradecanoyl)glucosamine) 0.000287 ± 3.4e-05 M
  - forward direction; rate law Michaelis-Menten; recombinant; pH 8, 30 °C; concentration(2,3-Bis(3-hydroxytetradecanoyl)-beta-D-glucosaminyl 1-phosphate) 5e-05 to 0.001 M, concentration(UDP-2,3-bis(3-hydroxytetradecanoyl)glucosamine) 0.0012 M, Vmax 0.004517 ± 0.0001 mol s^-1 g^-1, concentration(unknown compound) 5e-09 M, Km(2,3-Bis(3-hydroxytetradecanoyl)-beta-D-glucosaminyl 1-phosphate) 0.000381 ± 2.3e-05 M

Reaction: 2,3-Bis(3-hydroxytetradecanoyl)-beta-D-glucosaminyl 1-phosphate + UDP-2,3-bis(3-hydroxytetradecanoyl)glucosamine <-> UDP + 2,3,2',3'-Tetrakis(3-hydroxytetradecanoyl)-D-glucosaminyl-1,6-beta- D-glucosamine 1-phosphate (SABIO-RK)